Reaction: 1,2-Diacyl-sn-glycerol(16:0/20:5(5Z,8Z,11Z,14Z,17Z)) + Phosphatidylethanolamine(16:0/20:4(5Z,8Z,11Z,14Z)) = Triacylglycerol (16:0/20:5(5Z,8Z,11Z,14Z,17Z)/20:4(5Z,8Z,11Z,14Z)) + 1-hexadecanoyl-sn-glycero-3-phosphoethanolamine
Not balanced or not checked.
Compounds:
- 1,2-Diacyl-sn-glycerol(16:0/20:5(5Z,8Z,11Z,14Z,17Z)) (MNXM1091517; biggM:12dgr160205n3)
- Phosphatidylethanolamine(16:0/20:4(5Z,8Z,11Z,14Z)) (MNXM1093852; biggM:pe160204n6)
- Triacylglycerol (16:0/20:5(5Z,8Z,11Z,14Z,17Z)/20:4(5Z,8Z,11Z,14Z)) (MNXM1094183; biggM:tag160205n3204n6)
- 1-hexadecanoyl-sn-glycero-3-phosphoethanolamine (MNXM32511; chebi:73004), C21H44NO7P, charge 0, SMILES CCCCCCCCCCCCCCCC(=O)OC[C@@H](O)COP(=O)([O-])OCC[NH3+]

The same reaction in each source database:
- BiGG: 1-Acyl-sn-glycero-3-phosphoethanolamine (n-C16:0) + Triacylglycerol (16:0/20:5(5Z,8Z,11Z,14Z,17Z)/20:4(5Z,8Z,11Z,14Z)) = 1,2-Diacyl-sn-glycerol(16:0/20:5(5Z,8Z,11Z,14Z,17Z)) + Phosphatidylethanolamine(16:0/20:4(5Z,8Z,11Z,14Z))

Names: Phospholipid: diacylglycerol acyltransferase (16:0/20:5(5Z,8Z,11Z,14Z,17Z)/20:4(5Z,8Z,11Z,14Z))

Source identifiers: BiGG PLDAGAT_PALM_EPA_ARA_PE_10_c
MetaNetX MNXR161892
